Enzyme: EZH2
Species: Mus musculus
Database: iPTMnet
Note: the organism is that of the substrates

Substrates (methylation sites) (1):
- Gata4 (GATA binding protein 4): K299 (UniProt); PMID 22215809
